# EZR-SLC12A2 complex

Organism: Homo sapiens
Source: CORUM
Cell line: glioblastoma cells
Purification: coimmunoprecipitation; pull down
Reference: PMID 22570591

The interaction between NKCC1 and ezrin in glioma cells, which may promote glioma cell migration in the presence of temozolomide. (PMID: 24555568)

Subunits (2):
- SLC12A2 (solute carrier family 12 member 2): Solute carrier family 12 member 2
- EZR (ezrin): Ezrin

Synonyms: EZR-NKCC1 complex
Functions: regulation of cell migration
